A compound

## Properties
  Formula: C2H6S3
  Exact mass: 125.9632
  Mol weight: 126.27

Name of this compound: Dimethyl trisulfide
KEGG compound C08372
Also called: DMTS

## Cross-references
  CAS: 3658-80-8
  PubChem: 10568
  ChEBI: 4614
  KNApSAcK: C00001246
  NIKKAJI: J45.900C
